Pathway figure: Spinal muscular atrophy: Broad disease spectrum and sex-specific phenotypes
Paper: Spinal muscular atrophy: Broad disease spectrum and sex-specific phenotypes. Natalia N. Singh, et al. Biochim Biophys Acta Mol Basis Dis. ;1867(4):166063-166063. PMC7867633, F3
Text mining of the figure suggests these Homo sapiens genes: AR, SP1, EGFR, SOS1, POLL, POLI, GRB2

Caption: Role of sex hormones and their receptors in the sex-specific effect on cellular metabolism. (A) Diagrammatic representation of the domain structure of estrogen (E2) receptor ER (ERα) and androgen receptor AR. Both ERα and AR contain A/B, C, D E and F motifs and possess a DNA binding domain (DBD), nuclear localization signal (NLS) and a ligand binding domain (LBD). (B) Diagrammatic representation of two E2-mediated pathways. The genomic pathway refers to the role of E2 in transcription regulation through direct interaction with DNA via ER and/or ER-associated transcription factors, such as AP1 and SP1. The non-genomic pathway refers to the role of E2 executed through signaling cascades initiated/triggered within the cytosol. Details of pathways depicted here are described in the body of the main text and the accompanying references (see ).
